(R)-2-hydroxy-3-methylbutyrate (cpd38690) in ModelSEED biochemistry

formula C5H9O3, charge -1; SMILES CC(C)[C@@H](O)C(=O)[O-]; InChIKey NGEWQZIDQIYUNV-SCSAIBSYSA-M

Synonyms: (2R)-2-hydroxy-3-methylbutanoate; (2R)-2-hydroxy-3-methylbutanoic acid; D-2-hydroxyisovalerate; D-Hiv; D-alpha-Hiv; D-alpha-hydroxyisovaleric acid

MetaCyc CPD-25314; ChEBI 145660

Consumed in:
- NADP + (R)-2-hydroxy-3-methylbutyrate <=> NADPH + H+ + 3-Methyl-2-oxobutanoate (rxn55227)
- 8 ATP + 4 S-Adenosyl-L-methionine + 4 L-Leucine + 4 (R)-2-hydroxy-3-methylbutyrate => 8 PPi + 8 AMP + 4 S-Adenosyl-homocysteine + 8 H+ + bassianolide (rxn55228)
- 6 ATP + 3 S-Adenosyl-L-methionine + 3 L-Phenylalanine + 3 (R)-2-hydroxy-3-methylbutyrate <=> 6 PPi + 6 AMP + 3 S-Adenosyl-homocysteine + 6 H+ + beauvericin (rxn55229)